Organism: Mammalia
Source: CORUM 5.0

Subunits:
- Emx1
- GLI3
- WDR11

Complex: EMX1-GLI3-WDR11 complex